Basal cell carcinoma (SBML model, repository biomodels-net/path2models)

Organism: Homo sapiens
Annotated as: KEGG hsa05217

Model of “Basal cell carcinoma” in “Homo sapiens (human)”
Cancer of the skin is the most common cancer in Caucasians and basal cell carcinomas (BCC) account for 90% of all skin cancers. The vast majority of BCC cases are sporadic, though there is a rare familial syndrome basal cell nevus syndrome (BCNS, or Gorlin syndrome) that predisposes to development of BCC. In addition, there is strong epidemiological and genetic evidence that demonstrates UV exposure as a risk factor of prime importance. The development of basal cell carcinoma is associated with constitutive activation of sonic hedgehog signaling. The mutations in SMOH, PTCH1, and SHH in BCCs result in continuous activation of target genes. At a cellular level, sonic hedgehog signaling promotes cell proliferation. Mutations in TP53 are also found with high frequency (>50%) in sporadic BCC.
Original Entry
KGML comment: “Creation date: Sep 13, 2010 13:03:10 +0900 (JST)”
KGML version was: 0.71

Compartments: Basal cell carcinoma (size 1)

Species
- Cholesterol: symbol qual_Cholesterol; KEGG C00187; CHEBI:16113. Original Kegg Entry Cholest-5-en-3beta-ol All given names: Cholesterol Cholest-5-en-3beta-ol Formula: C27H46O
- GLI: symbol qual_GLI; KEGG hsa:2735; KEGG hsa:2736; KEGG hsa:2737; GeneID 2735; GeneID 2736; GeneID 2737; OMIM:165220; OMIM:165230. Original Kegg Entry Description for “GLI1, GLI”: GLI family zinc finger 1 Description for “GLI2, HPE9, THP1, THP2”: GLI family zinc finger 2 Description for “GLI3, ACLS, GCPS, GLI3-190, GLI3FL, PAP-A, PAPA, PAPA1, PAPB, PHS, PPDIV”: GLI family zinc finger 3
- PTCH: symbol qual_PTCH; KEGG hsa:5727; KEGG hsa:8643; GeneID 5727; GeneID 8643; OMIM:601309; OMIM:603673; Ensembl ENSG00000185920; Ensembl ENSG00000117425. Original Kegg Entry Description for “PTCH1, BCNS, FLJ26746, FLJ42602, HPE7, NBCCS, PTC, PTC1, PTCH, PTCH11”: patched 1 Description for “PTCH2, PTC2”: patched 2
- BMP: symbol qual_BMP; KEGG hsa:650; KEGG hsa:652; GeneID 650; GeneID 652; OMIM:112261; OMIM:112262; Ensembl ENSG00000125845; Ensembl ENSG00000125378. Original Kegg Entry Description for “BMP2, BDA2, BMP2A”: bone morphogenetic protein 2 Description for “BMP4, BMP2B, BMP2B1, MCOPS6, OFC11, ZYME”: bone morphogenetic protein 4
- TP53: symbol qual_TP53; KEGG hsa:7157; GeneID 7157; OMIM:191170; Ensembl ENSG00000141510; UniProt P04637 TP53; UniProt Q53GA5; hgnc HGNC:11998. Original Kegg Entry Description for “TP53, FLJ92943, LFS1, P53, TRP53”: tumor protein p53
- WNT: symbol qual_WNT; KEGG hsa:51384; KEGG hsa:54361; KEGG hsa:7471; KEGG hsa:7472; KEGG hsa:7473; KEGG hsa:7474; KEGG hsa:7475; KEGG hsa:7476. Original Kegg Entry Description for “WNT16”: wingless-type MMTV integration site family, member 16 Description for “WNT4, SERKAL, WNT-4”: wingless-type MMTV integration site family, member 4 Description for “WNT1, INT1”: wingless-type MMTV integration site family, member 1 Description for “WNT2, INT1L1, IRP”: wingless-type MMTV integration site family member 2 Description for “WNT3, INT4, MGC131950, MGC138321, MGC138323”: wingless-type MMTV integration site family, member 3 Description for “WNT5A, hWNT5A”: wingless-type MMTV integration site family, member 5A Description for “WNT6”: wingless-t
- SHH: symbol qual_SHH; KEGG hsa:6469; GeneID 6469; OMIM:600725; Ensembl ENSG00000164690; UniProt Q15465 SHH; hgnc HGNC:10848. Original Kegg Entry Description for “SHH, HHG1, HLP3, HPE3, MCOPCB5, SMMCI, TPT, TPTPS”: sonic hedgehog
- APC: symbol qual_APC; KEGG hsa:10297; KEGG hsa:324; GeneID 10297; GeneID 324; OMIM:612034; OMIM:611731; Ensembl ENSG00000115266; Ensembl ENSG00000134982. Original Kegg Entry Description for “APC2, APCL”: adenomatosis polyposis coli 2 Description for “APC, BTPS2, DP2, DP2.5, DP3, GS, PPP1R46”: adenomatous polyposis coli
- PTCH1: symbol qual_PTCH1; KEGG hsa:5727; GeneID 5727; OMIM:601309; Ensembl ENSG00000185920; UniProt Q13635 PTCH1; UniProt Q59FG5; hgnc HGNC:9585. Original Kegg Entry Description for “PTCH1, BCNS, FLJ26746, FLJ42602, HPE7, NBCCS, PTC, PTC1, PTCH, PTCH11”: patched 1
- SUFU: symbol qual_SUFU; KEGG hsa:51684; GeneID 51684; OMIM:607035; Ensembl ENSG00000107882; UniProt Q9UMX1 SUFU; hgnc HGNC:16466. Original Kegg Entry Description for “SUFU, PRO1280, SUFUH, SUFUXL”: suppressor of fused homolog (Drosophila)
- AXIN: symbol qual_AXIN; KEGG hsa:8312; KEGG hsa:8313; GeneID 8312; GeneID 8313; OMIM:603816; OMIM:604025; Ensembl ENSG00000103126; Ensembl ENSG00000168646. Original Kegg Entry Description for “AXIN1, AXIN, MGC52315, PPP1R49”: axin 1 Description for “AXIN2, AXIL, DKFZp781B0869, MGC10366, MGC126582”: axin 2
- DVL: symbol qual_DVL; KEGG hsa:1855; KEGG hsa:1856; KEGG hsa:1857; GeneID 1855; GeneID 1856; GeneID 1857; OMIM:601365; OMIM:602151. Original Kegg Entry Description for “DVL1, DVL, DVL1L1, MGC54245”: dishevelled, dsh homolog 1 (Drosophila) Description for “DVL2”: dishevelled, dsh homolog 2 (Drosophila) Description for “DVL3, KIAA0208”: dishevelled, dsh homolog 3 (Drosophila)
- FZD: symbol qual_FZD; KEGG hsa:11211; KEGG hsa:2535; KEGG hsa:7855; KEGG hsa:7976; KEGG hsa:8321; KEGG hsa:8322; KEGG hsa:8323; KEGG hsa:8324. Original Kegg Entry Description for “FZD10, CD350, FZ-10, Fz10, FzE7, hFz10”: frizzled family receptor 10 Description for “FZD2, Fz2, fz-2, fzE2, hFz2”: frizzled family receptor 2 Description for “FZD5, C2orf31, DKFZp434E2135, HFZ5, MGC129692”: frizzled family receptor 5 Description for “FZD3, Fz-3”: frizzled family receptor 3 Description for “FZD1, DKFZp564G072, FLJ95923”: frizzled family receptor 1 Description for “FZD4, CD344, EVR1, FEVR, FZD4S, Fz-4, FzE4, GPCR, MGC34390”: frizzled family receptor 4 Description for “FZD6, FZ-6, FZ6, HFZ6, NDNC10”: frizzled family receptor 6 Description for
- STK36: symbol qual_STK36; KEGG hsa:27148; GeneID 27148; OMIM:607652; Ensembl ENSG00000163482; UniProt Q9NRP7 STK36; hgnc HGNC:17209; EC 2.7.11.1. Original Kegg Entry Description for “STK36, DKFZp434N0223, FU, KIAA1278”: serine/threonine kinase 36 (EC:2.7.11.1)
- SMO: symbol qual_SMO; KEGG hsa:6608; GeneID 6608; OMIM:601500; Ensembl ENSG00000128602; UniProt Q99835 SMO; UniProt A4D1K5 SMO; hgnc HGNC:11119. Original Kegg Entry Description for “SMO, FZD11, Gx, SMOH”: smoothened, frizzled family receptor
- HHIP: symbol qual_HHIP; KEGG hsa:64399; GeneID 64399; OMIM:606178; Ensembl ENSG00000164161; UniProt Q96QV1 HHIP; hgnc HGNC:14866. Original Kegg Entry Description for “HHIP, FLJ20992, FLJ90230, HIP”: hedgehog interacting protein
- CTNNB1: symbol qual_CTNNB1; KEGG hsa:1499; GeneID 1499; OMIM:116806; Ensembl ENSG00000168036; UniProt P35222 CTNNB1; hgnc HGNC:2514. Original Kegg Entry Description for “CTNNB1, CTNNB, DKFZp686D02253, FLJ25606, FLJ37923”: catenin (cadherin-associated protein), beta 1, 88kDa
- GSK3B: symbol qual_GSK3B; KEGG hsa:2932; GeneID 2932; OMIM:605004; Ensembl ENSG00000082701; UniProt P49841 GSK3B; UniProt Q6FI27; hgnc HGNC:4617; EC 2.7.11.26. Original Kegg Entry Description for “GSK3B”: glycogen synthase kinase 3 beta
- TCF7: symbol qual_TCF7; KEGG hsa:51176; KEGG hsa:6932; KEGG hsa:6934; KEGG hsa:83439; GeneID 51176; GeneID 6932; GeneID 6934; GeneID 83439. Original Kegg Entry Description for “LEF1, DKFZp586H0919, FLJ46390, TCF10, TCF1ALPHA, TCF7L3”: lymphoid enhancer-binding factor 1 Description for “TCF7, FLJ36364, MGC47735, TCF-1”: transcription factor 7 (T-cell specific, HMG-box) Description for “TCF7L2, TCF-4, TCF4”: transcription factor 7-like 2 (T-cell specific, HMG-box) Description for “TCF7L1, TCF-3, TCF3”: transcription factor 7-like 1 (T-cell specific, HMG-box)
- Hedgehog signaling pathway: symbol qual_Hedgehog_signaling_pathway; KEGG hsa04340. Original Kegg Entry Hedgehog signaling pathway - Homo sapiens (human)
- Wnt signaling pathway: symbol qual_Wnt_signaling_pathway; KEGG hsa04310; GO:0016055. Original Kegg Entry Wnt signaling pathway - Homo sapiens (human)
- p53 signaling pathway: symbol qual_p53_signaling_pathway; KEGG hsa04115. Original Kegg Entry p53 signaling pathway - Homo sapiens (human)
- Cell cycle: symbol qual_Cell_cycle; KEGG hsa04110; GO:0000278. Original Kegg Entry Cell cycle - Homo sapiens (human)
- TGF-beta signaling pathway: symbol qual_TGFbeta_signaling_pathway; KEGG hsa04350; GO:0007179. Original Kegg Entry TGF-beta signaling pathway - Homo sapiens (human)

Logical rules
- FZD: 
   inputs: WNT (activates)
- DVL: 
   inputs: FZD (activates)
- PTCH1: 
   inputs: SHH (inhibits)
- GSK3B: 
   inputs: DVL (inhibits)
- CTNNB1: 
   inputs: GSK3B (inhibits)
- TCF7: 
   inputs: CTNNB1 (activates)
- BMP: 
   inputs: GLI (activates)
- HHIP: 
   inputs: GLI (activates)
- GLI: 
   inputs: GLI (activates)
- PTCH: 
   inputs: GLI (activates)
- WNT: 
   inputs: GLI (activates)